Pathway figure: TOLL-LIKE RECEPTORS REGULATION OF VIRAL INFECTION AND DISEASE
Paper: TOLL-LIKE RECEPTORS REGULATION OF VIRAL INFECTION AND DISEASE. Joseph M. Thompson, et al. Adv Drug Deliv Rev. ;60(7):786-794. PMC2410298, F1
Text mining of the figure suggests these Homo sapiens genes: TLR1, TLR2, TLR6, TLR4, MAVS, TLR3, TLR9, TLR7
Text mining of the figure suggests these Mus musculus genes: Tlr1, Tlr2, Tlr6, Tlr4, Mavs, Tlr3, Tlr9, Tlr7

Caption: Viral sensing, following either direct fusion with the plasma membrane, or receptor-mediated endocytosis, initiates innate immunity and regulates virus-induced disease. Depending upon the viral genome content and entry mechanism, viral nucleic acids, or replicative intermediates, are recognized by one of the cellular sensing molecules such as DAI, RIG-I/MDA5, or one of the endosomal TLRs (3, 7, 9), and an innate anti-viral program is activated. Recognition of RNA viruses (RIG-I/MDA5) and DNA viruses (DAI) by the intracellular sensors stimulates innate immunity that limits replication and promotes protection. In the case of the TLR pathway, viral sensing by endosomal TLRs may lead to a protective innate and adaptive immune response. For certain ssRNA viruses, the delivery of viral PAMP to the late endosome/lysosome compartment is mediated by autophagy. Conversely, these interactions may exacerbate virus-induced disease, leading to a poor outcome for the host. Likewise, plasma membrane TLRs may also promote virus-induced inflammation. Together, these examples highlight how viral-TLR interactions affect virus-induced disease both in a positive and negative fashion.
